m-Xylene: biotransformation pathway (enviPath, EAWAG-BBD)

m-Xylene is used as an intermediate in synthesis, as a solvent and is found in fossil fuels. It is obtained from the refinement of petroleum. m-Xylene enters the atmosphere during the combustion of gasoline. When gasoline or other petroleum fuels spill into soil, m-xylene and related compounds are moderately mobile and may leach into groundwater. It has been found to persist for several years in groundwater if introduced initially at a high concentration. However, m-xylene is biodegradable in soil and groundwater. The related p-Xylene and o-Xylene pathways are also included in the EAWAG-BBD.